Oxidative coupling reactions in biosynthetic pathways
Natural Products Version 2.0: Connecting Genes to Molecules. Christopher T. Walsh, et al. J Am Chem Soc. ;132(8):2469-2493. PMC2828520, F12

Oxidative coupling reactions in biosynthetic pathways. (A) Lignin and lignan pathways in plants begin with the oxidative coupling of coniferyl alcohol. (B) The pathway to indolocarbazoles such as staurosporine involves the coupling of two tryptophan-derived monomers., (C) Intramolecular crosslinking of aryl monomers forms the cup-like shape of glycopeptides such as chloroeremomycin and vancomycin.–
